# Fuzhuan brick tea polysaccharide-3 (FBTPS-3) consist of rhamnose and galacturonic acid (can group to rhamnogalacturonan/pectic polysaccharide) degradation locus of Bacteroides ovatus strain ATCC 8483 (PUL0745)

Experimentally studied polysaccharide utilization locus (dbCAN-PUL).
Substrate: Fuzhuan brick tea polysaccharide-3 (FBTPS-3) consist of rhamnose and galacturonic acid (can group to rhamnogalacturonan/pectic polysaccharide)
Direction: degradation
Organism: Bacteroides ovatus strain ATCC 8483
Genome: NZ_CP012938.1, 14804-35944
Loci: Bovatus_RS00070-Bovatus_RS00125 (Bovatus_00014-Bovatus_00025)
Evidence: high performance gel permeation chromatography, gas chromatography, RNA-seq, differential gene expression
PMID: 38890895
CAZyme families: GH146,GH28,GH30_2,PL12
Paper: The Utilization by Bacteroides spp. of a Purified Polysaccharide from Fuzhuan Brick Tea. 38890895, Foods. 2024 May 26;13(11):1666. doi: 10.3390/foods13111666.

In the present study, four Bacteroides species that could degrade Fuzhuan brick tea polysaccharide-3 (FBTPS-3) were isolated from human feces and identified to be Bacteroides ovatus, B. uniformis, B. fragilis and B. thetaiotaomicron. The four Bacteroides species showed growth on FBTPS-3 as the carbon source, and B. ovatus showed the best capability for utilizing FBTPS-3 among the four species since B. ovatus could utilize more FBTPS-3 during 24 h fermentation. Moreover, the four Bacteroides species could metabolize FBTPS-3 and promote the production of acetic, propionic and isovaleric acids. Transcriptome analysis of B. ovatus revealed that 602 genes were up-regulated by FBTPS-3, including two carbohydrate-active enzyme clusters and four polysaccharide utilization loci (PULs). The PUL 1 contained GH28 family that could hydrolyze rhamnogalacturonan and other pectic substrates, which was in line with our previous work that rhamnose and galacturonic acid were the main component monosaccharides of FBTPS-3. Collectively, the results suggested that FBTPS-3 could be utilized by Bacteroides spp., and it might be developed as a promising prebiotic targeting Bacteroidetes in intestinal environment.

Genes in order:

Bovatus_RS00070, 1-2745 (+): transcription factor, HTH_AraC,DBD-SUPERFAMILY + 0035607
Bovatus_RS00075, 2974-3384 (+): hypothetical protein
Bovatus_RS00080, 3386-3916 (+): transcription factor, GerE
Bovatus_RS00085, 4014-7172 (+): transporter, TC 1.B.14.6.1
Bovatus_RS00090, 7186-8940 (+): RagB/SusD family nutrient uptake outer membrane protein
Bovatus_RS00095, 8959-10482 (+): Ig-like domain-containing protein
Bovatus_RS00100, 10503-11861 (+): alginate lyase family protein
Bovatus_RS00105, 11946-13373 (+): CAZyme, GH30_2
Bovatus_RS00110, 13547-14935 (+): CAZyme, GH28
Bovatus_RS00115, 14980-16911 (+): CAZyme, GH146
Bovatus_RS00120, 16927-18852 (+): alpha/beta fold hydrolase
Bovatus_RS00125, 18874-21141 (+): CAZyme, PL12